Protein pupylation: steps and enzymes across species

Class: Protein modification. Curated in 77 organisms.

Members:
- Pup--protein ligase (EC 6.3.1.19), 76 proteins: ATP + [prokaryotic ubiquitin-like protein]-L-glutamate + [protein]-L-lysine = ADP + phosphate + N(6)-([prokaryotic ubiquitin-like protein]-gamma-L-glutamyl)-[protein]-L-lysine.
- Pup--protein ligase 1 (EC 6.3.1.19), 1 protein: ATP + [prokaryotic ubiquitin-like protein]-L-glutamate + [protein]-L-lysine = ADP + phosphate + N(6)-([prokaryotic ubiquitin-like protein]-gamma-L-glutamyl)-[protein]-L-lysine.
- Pup--protein ligase 2 (EC 6.3.1.19), 1 protein: ATP + [prokaryotic ubiquitin-like protein]-L-glutamate + [protein]-L-lysine = ADP + phosphate + N(6)-([prokaryotic ubiquitin-like protein]-gamma-L-glutamyl)-[protein]-L-lysine.
